TLK2: innate immunity interactions
Curated in InnateDB. Organism: Homo sapiens.

Complex of 13 interactors (physical association). anti tag coimmunoprecipitation, epithelial cell, embryonic kidney cell line, PMID 21903422
Complex of 9 interactors (physical association). anti tag coimmunoprecipitation, epithelial cell, embryonic kidney cell line, PMID 21903422